Estriol
Mus musculus, Comparative Toxicogenomics Database, MeSH D004964

Estriol results in increased expression of mRNA:
- Akirin1, Aurkb, Btbd10, C2cd2l, Ccn1, Ccnb1, Ccnb2, Cdc42se1, Cdkn1a, Chst8, Crispld2, Dennd2a, Eif2s2, Etf1, Inhbb, Map2k1, Nup50, Pde12, Ppp1r15b, Ppp4r1, Prrx2, Mak16, Rrp1b, Slc7a6, Socs3, Stat5a, Synpo, Tmem183a, Ube2f, Utp6 (PMID 25575267)
- Il10, Il12a, Tgfb1 (PMID 21317386)
- Cyp2b10 (PMID 7771797)
- Nampt (PMID 20004694)

Estriol results in decreased expression of mRNA:
- Acrbp, Akap17b, Amer1, Qtgal, Bmf, Cd99l2, Cnrip1, Dtx4, Ip6k2, Lpar4, Lsm10, Mir99ahg, Pik3ip1, Polg2, Sirt3, Thra, Txnip, Zfp688 (PMID 25575267)
- Il12b, Il23a, Il6, Nos2 (PMID 21317386)
- Hoxa10, Hoxa11 (PMID 16402032)

Estriol results in increased expression of protein:
- Cd274, Cd276, Cd80, Cd86, Il4, Pdcd1lg2, Vtcn1 (PMID 21317386)
- Afp (PMID 2470397)
- Nppc (PMID 9435603)

Estriol results in decreased expression of protein:
- Alb (PMID 2470397)
- Ifng (PMID 21317386)

Estriol binds to protein:
- Esr1 (PMID 11162928)
- Esr2 (PMID 19913605)

Estriol results in increased phosphorylation of protein:
- Mapk1, Mapk3 (PMID 20950447)

Estriol affects the localization of protein:
- Esr1 (PMID 20950447)

Estriol results in increased secretion of protein:
- Prl (PMID 20950447)

Interactions in context:
- Estriol inhibits the reaction [Tetrachlorodibenzodioxin results in increased activity of CYP1A1 protein] (PMID 12093619)
- Estriol inhibits the reaction [Tetrachlorodibenzodioxin results in increased expression of CYP1A1 mRNA] (PMID 12093619)
- Estriol inhibits the reaction [Tetrachlorodibenzodioxin results in increased expression of CYP1A1 protein] (PMID 12093619)
- Estriol inhibits the reaction [[IFNG protein co-treated with TNF protein] results in increased abundance of Nitric Oxide] (PMID 11063824)
- Estriol affects the reaction [Lipopolysaccharides results in increased expression of IL6 mRNA] (PMID 8979148)
- Estriol affects the reaction [Lipopolysaccharides results in increased expression of IL6 protein] (PMID 8979148)
- Estriol promotes the reaction [Lipopolysaccharides results in increased expression of IL6 protein] (PMID 8979148)
- Tamoxifen inhibits the reaction [Estriol affects the reaction [Lipopolysaccharides results in increased expression of IL6 protein]] (PMID 8979148)
- 4-ethylphenol inhibits the reaction [Estriol results in increased phosphorylation of MAPK1 protein] (PMID 20950447)
- 4-nonylphenol inhibits the reaction [Estriol results in increased phosphorylation of MAPK1 protein] (PMID 20950447)
- 4-octylphenol inhibits the reaction [Estriol results in increased phosphorylation of MAPK1 protein] (PMID 20950447)
- 4-propylphenol inhibits the reaction [Estriol results in increased phosphorylation of MAPK1 protein] (PMID 20950447)
- bisphenol A inhibits the reaction [Estriol results in increased phosphorylation of MAPK1 protein] (PMID 20950447)
- 4-ethylphenol inhibits the reaction [Estriol results in increased phosphorylation of MAPK3 protein] (PMID 20950447)
- 4-nonylphenol inhibits the reaction [Estriol results in increased phosphorylation of MAPK3 protein] (PMID 20950447)
- 4-octylphenol inhibits the reaction [Estriol results in increased phosphorylation of MAPK3 protein] (PMID 20950447)
- 4-propylphenol inhibits the reaction [Estriol results in increased phosphorylation of MAPK3 protein] (PMID 20950447)
- bisphenol A inhibits the reaction [Estriol results in increased phosphorylation of MAPK3 protein] (PMID 20950447)
- [Estradiol co-treated with Progesterone] promotes the reaction [Estriol results in increased expression of NAMPT mRNA] (PMID 20004694)
- Estriol inhibits the reaction [Lipopolysaccharides results in increased expression of NOS2 mRNA] (PMID 11063824)
- Estriol inhibits the reaction [Lipopolysaccharides results in increased expression of NOS2 protein] (PMID 11063824)
- 4-ethylphenol affects the reaction [Estriol results in increased secretion of PRL protein] (PMID 20950447)
- 4-nonylphenol affects the reaction [Estriol results in increased secretion of PRL protein] (PMID 20950447)
- 4-octylphenol affects the reaction [Estriol results in increased secretion of PRL protein] (PMID 20950447)
- 4-propylphenol affects the reaction [Estriol results in increased secretion of PRL protein] (PMID 20950447)
- bisphenol A affects the reaction [Estriol results in increased secretion of PRL protein] (PMID 20950447)
- Estriol affects the reaction [Lipopolysaccharides results in increased expression of TNF mRNA] (PMID 8979148)
- Estriol inhibits the reaction [Lipopolysaccharides results in increased expression of TNF protein] (PMID 11063824)
- Estriol promotes the reaction [Lipopolysaccharides results in increased expression of TNF protein] (PMID 8979148)
- Tamoxifen inhibits the reaction [Estriol promotes the reaction [Lipopolysaccharides results in increased expression of TNF protein]] (PMID 8979148)
- Estriol inhibits the reaction [imidazole results in increased expression of TYR protein] (PMID 3127403)

Effects on cell and tissue processes:
- Estriol results in increased positive regulation of apoptotic process, in Endometrium, Epithelium (PMID 25575267)
- Estriol results in increased positive regulation of intracellular estrogen receptor signaling pathway, in Uterus (PMID 25575267)
- Estriol results in increased positive regulation of mitotic cell cycle DNA replication, in Endometrium, Epithelium (PMID 25575267)
- Estriol results in increased uterine epithelium development, in Endometrium, Epithelium (PMID 25575267)
